# LHB1B1, light-harvesting chlorophyll protein complex II subunit B1 (Arabidopsis thaliana)

Lipid-related gene in the LIPID MAPS Proteome Database (LMP010534). Gene ID 818006. UniProt Q39142.

Synonyms: F13P17.29; LHB1B1; LHCB1.4; light-harvesting chlorophyll-protein complex II subunit B1; LIGHT-HARVESTING CHLOROPHYLL-PROTEIN COMPLEX II SUBUNIT B1
Summary: Photosystem II type I chlorophyll a/b-binding protein
Cofactor: Note=Binds at least 14 chlorophylls (8 Chl-a and 6 Chl-b) and carotenoids such as lutein and neoxanthin. ;
GO function: chlorophyll binding (IEA); metal ion binding (IEA)
GO process: photosynthesis, light harvesting (IEA); protein-chromophore linkage (IEA)
GO component: chloroplast (IDA); chloroplast envelope (IDA); chloroplast thylakoid (IDA); chloroplast thylakoid membrane (IDA); integral component of membrane (IEA); membrane (IDA); photosystem I (IEA); photosystem II (IEA); plastoglobule (IDA); thylakoid (IDA)
Domains: Chlorophyll A-B binding protein; Chlorophyll A-B binding protein, plant; Chlorophyll a/b binding protein domain